# AT2G26310, fatty acid binding protein 2 (Arabidopsis thaliana)

Lipid-related gene in the LIPID MAPS Proteome Database (LMP010224). Gene ID 817171. UniProt Q84RK2.

Synonyms: T1D16.5; T1D16_5
Alternate names: fatty acid binding protein 2
Disruption Phenotype: No visible phenotype during vegetative growth. {ECO:0000269 PubMed:22622584}.
Function: Fatty-acid-binding protein. Associates with saturated fatty acid.
Similarity: Belongs to the chalcone isomerase family. {ECO:0000305}.
Subcellular Location: Plastid, chloroplast stroma {ECO:0000269 PubMed:22622584}.
Tissue Specificity: Expressed in developing cotyledons, young seedlings, roots, seeds, embryos, macrospores, preanthesis and tapetum. Restricted to developing and reproductive tissues. {ECO:0000269 PubMed:22622584}.
GO function: fatty acid binding (IPI); intramolecular lyase activity (IEA)
GO component: chloroplast stroma (IDA)
Domains: Chalcone isomerase